# Glycoside hydrolase family
Organism: Homo sapiens
Source: HGNC, mainclass

Members (11):
- AGL, ENGASE, GALC, GBA1, GBA2, GUSB, IDUA, MOGS, NAGLU, PGGHG, TREH